A KEGG ortholog group

## Diseases
* Williams-Beuren syndrome (H01439)

## Functional classification
* KEGG Orthology (KO) > Not Included in Pathway or Brite > Unclassified: metabolism > Enzymes with EC numbers

The ortholog described above: methyltransferase-like protein 27
KEGG ortholog K24419
Symbol: METTL27
EC: 2.1.1.-

## Genes in model organisms
* Homo sapiens (human): METTL27
* Mus musculus (house mouse): Mettl27
* Rattus norvegicus (rat): Mett27l1, Mettl27
* Danio rerio (zebrafish): mettl27

## References
* Micale L et al. Williams-Beuren syndrome TRIM50 encodes an E3 ubiquitin ligase. Eur J Hum Genet 16:1038-49 (2008) PMID:18398435
